Bis(5'-adenosyl)-triphosphatase (gene FHIT, UniProt P49789, HMDBP00615, locus 3p14.2); also called AP3A hydrolase, AP3Aase, Diadenosine 5',5'''-P1,P3-triphosphate hydrolase, Dinucleosidetriphosphatase, Fragile histidine triad protein

Organism: Homo sapiens
EC: 3.6.1.29, 3.9.1.-, 3.6.2.1, 2.7.7.51
Location: Cytoplasm
General function: Involved in catalytic activity
Specific function: Cleaves A-5'-PPP-5'A to yield AMP and ADP. Possible tumor suppressor for specific tissues.
Domains: HIT (PF01230)

Reactions
P(1)-P(3)-bis(5'-adenosyl) triphosphate + Water = ADP+Adenosine monophosphate (experimental data)
reaction R00187 (experimental data)

Pathways
Non-small cell lung cancer (map05223); Purine metabolism (map00230); Small cell lung cancer (map05222)

Associated metabolites
Calcium; Cobalt; Magnesium; Manganese; Diadenosine triphosphate; Ganglioside GM3 (d18:1/25:0); Adenosine monophosphate; ADP; Water; Nickel; Cadmium

Gene Ontology
Biological process: DNA replication; diadenosine triphosphate catabolic process; nucleotide metabolic process
Cellular component: plasma membrane; cytosol; nucleus; cytoplasm; intracellular membrane-bounded organelle
Function: catalytic activity
Molecular function: bis(5'-adenosyl)-triphosphatase activity; nickel cation binding

References
PMID 15489334, PMID 8598045, PMID 9012482, PMID 8794732, PMID 15182206, PMID 15007172, PMID 9261067, PMID 9323207, PMID 9576908